Possible Homo sapiens genes, matched automatically to the figure's text: TNF, TRAF1, TRAF2, TRAF3

Caption: PI3K-AKT signaling pathway: SARS-CoV-2 prevents the apoptosis of infected cells by phosphorylation of AKT/JNK by N-protein and p38 by 7a. Limonoids are known to promote apoptosis of infected cells by modulating Nf-κB, and AKT/JNK/p38 pathways.
Paper: Multifunctional inhibitors of SARS-CoV-2 by MM/PBSA, essential dynamics, and molecular dynamic investigations. K. Amith Kumar, et al. J Mol Graph Model. 2021 Sep;107:107969-107969. PMC8220440, F3
Pathway figure: Multifunctional inhibitors of SARS-CoV-2 by MM/PBSA, essential dynamics, and molecular dynamic investigations
